HAs induced LoVo cell apoptosis and inhibited the phosphorylation of Akt
Hibiscus Anthocyanins Extracts Induce Apoptosis by Activating AMP-Activated Protein Kinase in Human Colorectal Cancer Cells. Ming-Chang Tsai, et al. Nutrients. 2023 Sep;15(18):3972. PMC10535221, F7

HAs induced LoVo cell apoptosis and inhibited the phosphorylation of Akt. AMPK activation increased expressions of Fas/Fas L through intrinsic and extrinsic apoptosis pathways.

Text mining of the figure suggests these Homo sapiens genes: FAS, BID, BAX, BAD
